Downregulation, ACE2
Key event 1787, AOP-Wiki

Level of organisation: Cellular
Upstream events: Binding to ACE2
Downstream events: Increased Angiotensin II

Part of:
- Binding of viral S-glycoprotein to ACE2 receptor leading to dysgeusia (AOP 381, as key event)
- Viral spike protein interaction with ACE2 leads to microvascular dysfunction, via ACE2 dysregulation (AOP 385, as key event)
- ACE2 downregulation following SARS-CoV-2 infection triggers dysregulation of RAAS and can lead to heart failure. (AOP 427, as key event)